Subunit: HINT2
Organism: Homo sapiens

Complexes listed under this subunit:
HINT2 x2 [PDB; PDB:6yqd, PDB:5km8, PDB:6yvp, PDB:4ini, PDB:5km5, PDB:6ypx, PDB:4inc, PDB:6yi0]